oleyloxyethylphosphorylcholine
Homo sapiens, Comparative Toxicogenomics Database, MeSH C068170

Effects on cell and tissue processes:
- [sodium arsenite affects amine metabolic process] which results in decreased abundance of oleyloxyethylphosphorylcholine, in Hep G2 Cells (PMID 38734222)
